A scenario is the conversion of a defined substrate into a defined product. Each reaction list is pooled over the scenarios named above it and their alternative paths, so a single conversion may use only some of its reactions.

Scenarios: Glucose6P to Erythrose4P and Fructose6P; Glucose6P to Glyceraldehyde3P and Fructose6P; Glucose6P to Ribulose5P; Glucose6P to Sedoheptulose7P and Glyceraldehyde3P; Glucose6P to Xylulose5P; Phosphogluconate to Glyceraldehyde3P and Fructose6P
  NADP + D-glucose-6-phosphate <=> NADPH + H+ + 6-phospho-D-glucono-1-5-lactone (EC 1.1.1.363, 1.1.1.49)
  H2O + 6-phospho-D-glucono-1-5-lactone => H+ + 6-Phospho-D-gluconate (EC 3.1.1.31)
  NADP + 6-Phospho-D-gluconate <=> NADPH + CO2 + D-Ribulose5-phosphate (EC 1.1.1.351, 1.1.1.44)
  D-Ribulose5-phosphate <=> D-Xylulose5-phosphate (EC 5.1.3.1)
  Glyceraldehyde3-phosphate + Sedoheptulose7-phosphate <=> ribose-5-phosphate + D-Xylulose5-phosphate (EC 2.2.1.1)
  ATP + ribose-5-phosphate <=> AMP + H+ + PRPP (EC 2.7.6.1)
  Glyceraldehyde3-phosphate + Sedoheptulose7-phosphate <=> D-fructose-6-phosphate + D-Erythrose4-phosphate (EC 2.2.1.2)
  D-fructose-6-phosphate + Glyceraldehyde3-phosphate <=> D-Xylulose5-phosphate + D-Erythrose4-phosphate (EC 2.2.1.1)
  Glyceraldehyde3-phosphate + beta-D-Fructose 6-phosphate <=> D-Xylulose5-phosphate + D-Erythrose4-phosphate (EC 2.2.1.1)
  NADP + beta-D-Glucose 6-phosphate <=> NADPH + H+ + 6-phospho-D-glucono-1-5-lactone (EC 1.1.1.49)
  ribose-5-phosphate <=> D-Ribulose5-phosphate (EC 5.3.1.6)

Scenario: Glucose6P to PRPP
  NADP + D-glucose-6-phosphate <=> NADPH + H+ + 6-phospho-D-glucono-1-5-lactone (EC 1.1.1.363, 1.1.1.49)
  H2O + 6-phospho-D-glucono-1-5-lactone => H+ + 6-Phospho-D-gluconate (EC 3.1.1.31)
  NADP + 6-Phospho-D-gluconate <=> NADPH + CO2 + D-Ribulose5-phosphate (EC 1.1.1.351, 1.1.1.44)
  D-Ribulose5-phosphate <=> D-Xylulose5-phosphate (EC 5.1.3.1)
  Glyceraldehyde3-phosphate + Sedoheptulose7-phosphate <=> ribose-5-phosphate + D-Xylulose5-phosphate (EC 2.2.1.1)
  ATP + ribose-5-phosphate <=> AMP + H+ + PRPP (EC 2.7.6.1)
  Glyceraldehyde3-phosphate + Sedoheptulose7-phosphate <=> D-fructose-6-phosphate + D-Erythrose4-phosphate (EC 2.2.1.2)
  D-fructose-6-phosphate + Glyceraldehyde3-phosphate <=> D-Xylulose5-phosphate + D-Erythrose4-phosphate (EC 2.2.1.1)
  NADP + beta-D-Glucose 6-phosphate <=> NADPH + H+ + 6-phospho-D-glucono-1-5-lactone (EC 1.1.1.49)
  ribose-5-phosphate <=> D-Ribulose5-phosphate (EC 5.3.1.6)

Name of this SEED subsystem: Pentose phosphate pathway